urea cycle

Organisms with evidence: Homo sapiens
Source: MetaCyc

Reactions in order:
1. L-aspartate + L-citrulline + ATP => H+ + L-arginino-succinate + diphosphate + AMP (EC 6.3.4.5; ARGSUCCINSYN-RXN)
   enzyme: arginosuccinate synthetase, gene not recorded
   enzyme: argininosuccinate synthase [Homo sapiens], encoded by ASS1 (P00966); activated by Mg2+ (allosteric); located in cytoplasm
   enzyme: argininosuccinate synthase, gene not recorded (protein ArgG)
   enzyme: arginosuccinate synthetase [Bacillus subtilis], encoded by argG
   enzyme: arginosuccinate synthetase [Saccharomyces cerevisiae], encoded by ARG1
   follows step 5
2. L-arginino-succinate <=> L-arginine + fumarate (EC 4.3.2.1; ARGSUCCINLYA-RXN)
   enzyme: argininosuccinase, gene not recorded
   enzyme: argininosuccinate lyase [Homo sapiens], encoded by ASL (P04424); located in cytoplasm
   enzyme: argininosuccinate lyase [Escherichia coli], encoded by argH (b3960); activated by Ni2+, Co2+; inhibited by a sulfhydryl reagent, Zn2+; located in cytosol
   enzyme: argininosuccinate lyase, gene not recorded
   enzyme: argininosuccinate lyase [Bacillus subtilis], encoded by argH
   enzyme: argininosuccinate lyase [Saccharomyces cerevisiae], encoded by ARG4
3. H2O + L-arginine <=> urea + L-ornithine (EC 3.5.3.1; ARGINASE-RXN)
   enzyme: arginase [Solanum lycopersicum], encoded by ARG2 (Q5UNS1), ARG1 (Q5UNS2)
   enzyme: arginase, gene not recorded; cofactors: Mn2+; inhibited by L-ornithine (competitive)
   enzyme: arginase [Saccharomyces cerevisiae], encoded by CAR1 (YPL111W); cofactors: Zn2+, Mn2+
   enzyme: arginase [Homo sapiens], encoded by ARG2 (P78540); cofactors: Mn2+; inhibited by L-citrulline (noncompetitive), L-norvaline (noncompetitive), L-valine (noncompetitive), L-isoleucine (noncompetitive), L-proline (noncompetitive), L-leucine (competitive), boric acid (noncompetitive); located in mitochondrion
   enzyme: arginase [Agrobacterium tumefaciens], encoded by arcA (Atu6018); activated by Mn2+ (allosteric), L-arginine; inhibited by L-ornithine (competitive), agmatine, putrescine
   enzyme: arginase [Homo sapiens], encoded by ARG1 (P05089); activated by L-ornithine (allosteric), Mn2+ (allosteric); inhibited by L-lysine (competitive), D-octopine (noncompetitive), L-canavanine (noncompetitive), L-arginino-succinate (noncompetitive), L-homoarginine (competitive); located in cytoplasm
   enzyme: arginase [Arabidopsis thaliana], encoded by arginase (At4g08900)
   enzyme: arginase [Bacillus subtilis], encoded by rocF
4. 2 ATP + hydrogencarbonate + ammonium => 2 ADP + phosphate + carbamoyl phosphate + 2 H+ (EC 6.3.4.16; RXN-13202)
   enzyme: ammonia-dependent carbamoyl-phosphate synthase [Homo sapiens], encoded by CPS1 (P31327); activated by Mg2+ (allosteric), N-acetyl-L-glutamate (allosteric); located in mitochondrial lumen
5. L-ornithine + carbamoyl phosphate <=> H+ + L-citrulline + phosphate (EC 2.1.3.3; ORNCARBAMTRANSFER-RXN)
   enzyme: ornithine carbamoyltransferase [Arabidopsis thaliana], encoded by OTC (At1g75330)
   enzyme: ornithine carbamoyltransferase [Homo sapiens], encoded by OTC (P00480); activated by 2-mercaptoethanol; inhibited by Zn2+, L-norvaline (competitive), L-dithiothreitol; located in cytoplasm, mitochondrial lumen, mitochondrion
   enzyme: L-ornithine carbamoyltransferase [Sulfolobus acidocaldarius], encoded by argF (Saci_1408)
   enzyme: ornithine carbamoyltransferase, catabolic [Halobacterium salinarum], encoded by arcB (VNG_6315G); activated by L-arginine; inhibited by GTP, phosphate, AMP, ADP, ATP, CTP, UTP; located in cytosol
   enzyme: ornithine carbamoyltransferase, gene not recorded
   enzyme: ornithine carbamoyltransferase [Escherichia coli], encoded by argI (b4254); inhibited by L-norvaline, a sulfhydryl reagent, Zn2+ (competitive), phosphate, N-δ-(phosphonoacetyl)-L-ornithine; located in cytosol
   enzyme: ornithine carbamoyltransferase, catabolic [Mycoplasma pneumoniae], encoded by arcB (MPN_306); located in cytosol
   enzyme: ornithine carbamoyltransferase [Escherichia coli], encoded by argF (b0273); inhibited by N-δ-(phosphonoacetyl)-L-ornithine, a sulfhydryl reagent, Zn2+ (competitive); located in cytosol
   enzyme: ornithine carbamoyltransferase [Saccharomyces cerevisiae], encoded by ARG3 (YJL088W)
   enzyme: ornithine carbamoyltransferase, catabolic [Bacillus subtilis], encoded by argF; located in cytosol
   follows step 3

Genes (17): ASS1, argG, ARG1, ASL, argH, ARG4, ARG2, CAR1, arcA, arginase, rocF, CPS1, OTC, argF, arcB, argI, ARG3

Identifier: PWY-4984
Synonyms: Krebs ornithine cycle; Krebs-Henseleit cycle
Pathway class: Nitrogen Compound Metabolism
Part of: superpathway of L-citrulline metabolism
Expected taxonomic range: Bacteria; Eukaryota
Key reactions: arginase; ammonia-dependent carbamoyl-phosphate synthase
References: PMID 13672961, 13672962, 11946245, 5709377, 5593971, 5791517, 3545062, 13958361, 14465664, 697760, 4996649, 13741005, 5869779, 4217066

Summary:
Most organisms have to deal with the excretion of nitrogen waste originating from protein and amino acid catabolism. In aquatic organisms the most common form of nitrogen waste is ammonia (ammonotelism), while land-dwelling organisms developed ways to convert the toxic ammonia to either urea (ureotelism) or uric acid (uricotelism). Generally, birds and saurian reptiles excrete uric acid, while the remaining species, including mammals, excrete urea [PMID 13672961, 13672962]. Remarkably, tadpoles excrete ammonia, and shift to urea production during metamorphosis [PMID 13672962].

The urea is formed in the livers of mammals in a cyclic pathway which was initially named the Krebs-Henseleit cycle after its discoverers, and later became known simply as the urea cycle. This cycle was partially deduced by Krebs and Henseleit in 1932 [Krebs32] and was clarified in the 1940s as the roles of citrulline and argininosuccinate as intermediates were understood [PMID 3545062].

In this cycle, amino groups donated by ammonia and L-aspartate are converted to urea, while L-ornithine, L-citrulline, L-arginino-succinate, and L-arginine act as intermediates.

Despite the generalization above, the pathway has been documented not only in mammals and amphibians, but in many other organisms as well, including birds [PMID 4217066], invertebrates [PMID 14465664, 5869779], insects [PMID 697760, 5791517], plants [PMID 13741005, 13958361], yeast [PMID 11946245], fungi [PMID 4996649], and even microorganisms [PMID 5593971, 5709377].
